Reactions and enzymes of one metabolic pathway
1. dopamine + 2 ascorbate + O2 = noradrenaline + 2 monodehydroascorbate + H2O
   enzyme: dopamine beta-monooxygenase (EC 1.14.17.1) [Homo sapiens DBH; Mus musculus Dbh]
   note: natural substrates
   ids: KEGG R02535; MetaCyc DOPAMINE-BETA-MONOOXYGENASE-RXN; BRENDA BR40401
2. norepinephrine + S-adenosyl-L-methionine = epinephrine + S-adenosyl-L-homocysteine
   enzyme: phenylethanolamine N-methyltransferase (EC 2.1.1.28) [Homo sapiens PNMT; Mus musculus Pnmt]
   note: natural substrates
   ids: KEGG R02533; MetaCyc RXN66-241; BRENDA BS356026
3. L-tyrosine + 5,6,7,8-tetrahydropteridine + dioxygen = L-dopa + 4a-hydroxytetrahydropteridine
   enzyme: tyrosine 3-monooxygenase (EC 1.14.16.2) [Homo sapiens TH; Mus musculus Th]
   note: natural substrates
   ids: MetaCyc TYROSINE-3-MONOOXYGENASE-RXN
4. L-dopa = dopamine + CO2
   enzyme: histidine decarboxylase (EC 4.1.1.22) [Homo sapiens HDC; Mus musculus Hdc]; tyrosine decarboxylase (EC 4.1.1.25) [Arabidopsis thaliana TYRDC]; aromatic-L-amino-acid decarboxylase (EC 4.1.1.28) [Homo sapiens DDC; Mus musculus Ddc]; phenylalanine decarboxylase (EC 4.1.1.53)
   note: natural substrates
   ids: KEGG R02080; MetaCyc RXN66-221; SABIO-RK 2090; BRENDA BR287
Gene names in square brackets are Swiss-Prot proteins with that EC number.

Pathway: catecholamine biosynthesis (MetaCyc pathway; reactions matched in BKMS-react)